MNXR186281: reaction in the MetaNetX namespace

Reaction: 13-desoxypaxilline + Reduced flavin + O2 = paxilline + Flavin + H2O
Not balanced or not checked.
Compounds:
- 13-desoxypaxilline (MNXM1100319; chebi:187070), C27H33NO3, charge 0, SMILES CC(C)(O)[C@H]1O[C@H]2CC[C@@]3(C)[C@@H](CC[C@H]4CC5=C(NC6=C5C=CC=C6)[C@@]43C)C2=CC1=O
- Reduced flavin (MNXM728242; seedM:cpd21035), C12H11N4O2*, charge 0, SMILES [*]N1C2=CC(C)=C(C)C=C2NC2C(=O)NC(=O)N=C21
- O2 (MNXM735438; chebi:15379), O2, charge 0, SMILES O=O
- paxilline (MNXM68989; chebi:34907), C27H33NO4, charge 0, SMILES CC(C)(O)[C@H]1O[C@H]2CC[C@@]3(C)[C@@](O)(CC[C@H]4CC5=C(NC6=CC=CC=C65)[C@@]43C)C2=CC1=O
- Flavin (MNXM729101; seedM:cpd11630), C12H9N4O2*, charge 0, SMILES [*]N1C2=CC(C)=C(C)C=C2N=C2C(=O)NC(=O)N=C21
- H2O (WATER; mnx:WATER), H2O, charge 0, SMILES [H]O[H]

The same reaction in each source database:
- ModelSEED rxn45398: O2 + Reduced flavin + 13-Desoxypaxilline = H2O + H+ + Paxilline + Flavin
